Organism: Clostridium butyricum 5521
Source: RegPrecise 3
Regulator type: RNA regulatory element
Size: 1 genes in 1 operons
Method: comparative genomics reconstruction; positions are relative to the first gene's start codon

Regulated operons:
- argS. Element: GAAAGATTTGATGAT... at -386 (score 98.2). Genes: argS (CBY_2749): Arginyl-tRNA synthetase (EC 6.1.1.19).

Regulon: T-box(Arg) regulon
Biological process: Amino acid metabolism
Effector: Arg-tRNA
Regulator family: RF00230
Regulog: T-box(Arg) - Clostridiaceae
